Complex: Golga2-Gorasp1-Rab1A complex
Organism: Rattus norvegicus
Source: CORUM 5.0

Subunits:
1. Golga2
2. Gorasp1
3. Rab1A